OptFlux repository model iLB1027: Cofactor biosynthesis: Biotin biosynthesis
Organism: an organism that the file does not name
8 reactions and 8 genes.
The model file names no subsystems; reactions are grouped by the subsystem or pathway that their identifiers have in BiGG, VMH, KEGG or MetaCyc, so a group may be only a fragment of its pathway.

reaction | equation | compartment | EC | gene rule | PMID
PIMACPS_m: Pimeloyl-[acyl-carrier protein] synthase | Myristoyl-[acyl-carrier protein] (C14:0) + 3 Oxygen + 2 FADH2, reduced => Pimeloyl-[acp] + 3 H2O + 2 FAD, oxidized + Heptanal + H+ | mitochondrion | - | - | -
AOXS_m: 8-amino-7-oxononanoate synthase | Pimeloyl-[acp] + L-Alanine + H+ => Acyl-carrier protein + 8-Amino-7-oxononanoate + CO2 | mitochondrion | - | G_306113 | -
AMAOT_m: Adenosylmethionine-8-amino-7-oxononanoate transaminase | S-Adenosyl-L-methionine + 8-Amino-7-oxononanoate => 7,8-Diaminononanoate + S-Adenosyl-4-methylthio-2-oxobutanoate | mitochondrion | - | G_309977 | -
AMOB_use_m: Amob use | NADH + S-Adenosyl-4-methylthio-2-oxobutanoate => 5'-Methylthioadenosine + 2-Oxobutanoate + NAD+ | mitochondrion | - | - | -
DBTS_m: Dethiobiotin synthase | ATP + 7,8-Diaminononanoate + CO2 => Phosphate + ADP + Dethiobiotin + 3 H+ | mitochondrion | 6.3.3.3 | G_309977 | -
BTS_m: Biotin synthase | L-Cysteine + S-Adenosyl-L-methionine + Dethiobiotin => L-Methionine + Biotin + 5-Deoxyadenosine + L-Alanine + H+ | mitochondrion | - | ((G_300270 and G_311683) and G_305304) or ((G_300270 and G_311683) and G_303106) | -
BACCL_h: Biotin-acetyl-CoA carboxy ligase | Biotin + ATP + apo-carboxylase <=> Holo-[carboxylase] + Diphosphate + AMP | chloroplast | 6.2.1.11, 6.3.4.10, 6.3.4.11 | G_300172 or G_310789 | -
BTNPL_m: Holocarboxylase synthestase (biotin protein ligase) | Biotinyl-5-AMP + Apo-[carboxylase] => AMP + Holo-[carboxylase] + H+ | mitochondrion | - | G_300172 | -